Organism: Shigella flexneri

Sub-pathway: putrescine from agmatine
Step 1 of 1: Agmatinase, gene speB (SF2927), UniProt P60657, EC 3.5.3.11
  agmatine + H2O = urea + putrescine [RHEA:13929]
  Cofactors: Mn(2+)
  Function: Catalyzes the formation of putrescine from agmatine.
  Evidence for the pathway: by sequence model

Pathway: putrescine biosynthesis via agmatine pathway (amine and polyamine biosynthesis) in Shigella flexneri.
